minutissamide A, minutissamide C, minutissamide D, minutissamide B biosynthetic gene cluster from Anabaena minutissima UTEX B 1613 (MIBiG BGC0001952)

Organism: Anabaena minutissima UTEX B 1613 (NCBI taxon 2303153)
Biosynthetic class: NRPS, Type I
Locus: MH325199.1
Annotation: completeness unknown, quality questionable.

Compounds
- minutissamide A: C51H83N13O15, 1117.6132 Da; SMILES CCCCCCCC[C@H](C)[C@@H]1[C@H](C(=O)N[C@H](C(=O)N/C(=C/C)/C(=O)N[C@H](C(=O)N/C(=C/C)/C(=O)N[C@H](C(=O)N[C@@H](C(=O)N[C@H](C(=O)N([C@H](C(=O)N2CCC[C@H]2C(=O)N1)CC(=O)N)C)[C@@H](C)O)C)CC(=O)N)CC(=O)N)C(C)C)O; structure evidence: NMR [doi:10.1021/np2002226]; Mass spectrometry [doi:10.1021/np2002226]; database ids npatlas:NPA002324, npatlas:NPA013642
- minutissamide C: C55H89N13O16, 1187.6550 Da; SMILES CCC(=O)CCCCCCCCC[C@H](C)[C@@H]1[C@H](C(=O)N[C@H](C(=O)N/C(=C/C)/C(=O)N[C@H](C(=O)N/C(=C/C)/C(=O)N[C@H](C(=O)N[C@@H](C(=O)N[C@H](C(=O)N([C@H](C(=O)N2CCC[C@H]2C(=O)N1)CC(=O)N)C)[C@@H](C)O)C)CC(=O)N)CC(=O)N)C(C)C)O; structure evidence: NMR [doi:10.1021/np2002226]; Mass spectrometry [doi:10.1021/np2002226]; database ids npatlas:NPA013642, npatlas:NPA001297
- minutissamide D: C55H91N13O16, 1189.6707 Da; SMILES CCC(CCCCCCCCC[C@H](C)[C@@H]1[C@H](C(=O)N[C@H](C(=O)N/C(=C/C)/C(=O)N[C@H](C(=O)N/C(=C/C)/C(=O)N[C@H](C(=O)N[C@@H](C(=O)N[C@H](C(=O)N([C@H](C(=O)N2CCC[C@H]2C(=O)N1)CC(=O)N)C)[C@@H](C)O)C)CC(=O)N)CC(=O)N)C(C)C)O)O; structure evidence: NMR [doi:10.1021/np2002226]; MS/MS [doi:10.1021/np2002226]; database ids npatlas:NPA001297
- minutissamide B: C51H82ClN13O15, 1151.5742 Da; SMILES C/C=C/1\C(=O)N[C@H](C(=O)N[C@@H](C(=O)N[C@H](C(=O)N([C@H](C(=O)N2CCC[C@H]2C(=O)N[C@@H]([C@H](C(=O)N[C@H](C(=O)N/C(=C/C)/C(=O)N[C@H](C(=O)N1)CC(=O)N)C(C)C)O)[C@@H](C)CCCCCCCCCl)CC(=O)N)C)[C@@H](C)O)C)CC(=O)N; structure evidence: NMR [doi:10.1021/np2002226]; MS/MS [doi:10.1021/np2002226]; database ids npatlas:NPA003848

Genes, in cluster order
- puwA (AXN93592.1; 2854 aa, - strand): PuwA. predicted role: biosynthetic; domain order Condensation_LCL - AMP-binding - nMT - PCP - Condensation_LCL - AMP-binding - PCP - Thioesterase
- orf2 (AXN93593.1; 670 aa, - strand): ORF2
- orf3 (AXN93594.1; 696 aa, + strand): ORF3
- puwI (AXN93595.1; 702 aa, + strand): PuwI. predicted role: biosynthetic; domain order CAL_domain - ACP
- puwJ (AXN93596.1; 427 aa, + strand): PuwJ. predicted role: biosynthetic, additional; domains p450
- puwB (AXN93597.1; 2537 aa, + strand): PuwB. predicted role: biosynthetic; domain order PKS_KS(Hybrid-KS) - PKS_AT - PKS_DH2 - cMT - PKS_ER - PKS_KR - ACP
- puwc (AXN93598.1; 589 aa, + strand): PuwC. predicted role: biosynthetic, additional; domain order CAL_domain
- puwD (AXN93599.1; 92 aa, + strand): PuwD. predicted role: biosynthetic, additional; domain order ACP
- puwK (AXN93600.1; 465 aa, + strand): PuwK
- puwE (AXN93601.1; 3112 aa, + strand): PuwE. predicted role: biosynthetic; domain order PKS_KS(Hybrid-KS) - PKS_AT - PP-binding - Aminotran_3 - Condensation_LCL - AMP-binding - PCP
- puwF-G (AXN93602.1; 5871 aa, + strand): PuwF-G. predicted role: biosynthetic; domain order Condensation_LCL - AMP-binding - PCP - Condensation_DCL - AMP-binding - PCP - Condensation_LCL - AMP-binding - PCP - Condensation_DCL - AMP-binding - PCP - Condensation_LCL - AMP-binding - PCP - Epimerization - TIGR01720 - NRPS-COM_Cterm
- puwH (AXN93603.1; 1121 aa, + strand): PuwH. predicted role: biosynthetic; domain order NRPS-COM_Nterm - Condensation_DCL - AMP-binding - PCP
- orf1 (AXN93604.1; 643 aa, + strand): ORF1. predicted role: transport

Assembly line
Modules named Unk have no recorded position, so they may be out of order or listed twice.
Module Unk01 on puwA (NRPS type1): adenylation selecting asparagine [Structure-based inference; Sequence-based prediction]. inactive
Module Unk02 on puwA (NRPS type1): adenylation selecting proline [Structure-based inference; Sequence-based prediction]. inactive
Module Unk03 on puwE (NRPS type1): adenylation selecting valine [Structure-based inference; Sequence-based prediction]. inactive
Module Unk04 on puwF-G (NRPS type1): adenylation selecting threonine [Structure-based inference; Sequence-based prediction]. inactive
Module Unk05 on puwF-G (NRPS type1): adenylation selecting asparagine, threonine [Structure-based inference; Sequence-based prediction]. inactive
Module Unk06 on puwF-G (NRPS type1): adenylation selecting threonine [Structure-based inference; Sequence-based prediction]. inactive
Module Unk07 on puwF-G (NRPS type1): adenylation selecting asparagine [Structure-based inference; Sequence-based prediction]. inactive
Module Unk08 on puwF-G (NRPS type1): adenylation selecting alanine, glycine [Structure-based inference; Sequence-based prediction]. inactive
Module Unk09 on puwH (NRPS type1): adenylation selecting threonine [Structure-based inference; Sequence-based prediction]. inactive

References: PMID 30504214, doi:10.1021/np2002226